Drug: Iloperidone (USAN/INN)
KEGG drug D02666
Also called: Fanapt (TN)

Properties:
  Formula: C24H27FN2O4
  Exact mass: 426.1955
  Mol weight: 426.48

Efficacy:
  Antipsychotic

Targets:
  DRD2
  HTR2

Pathways of the targets:
  Neuroactive ligand-receptor interaction (hsa04080)
  Serotonergic synapse (hsa04726)
  Dopaminergic synapse (hsa04728)

Metabolism:
  Enzyme: CYP3A4, CYP2D6

Class:
  Neuropsychiatric agent
  DG01478  Dopamine antagonist
  DG01474  Dopamine D2-receptor antagonist
  DG03005  Serotonin-dopamine antagonist (SDA)
  DG03200  Antipsychotic agent
  DG03064  Atypical antipsychotic
  Metabolizing enzyme substrate
  DG01644  CYP2D6 substrate
  DG01633  CYP3A/CYP3A4 substrate
  DG02913  CYP3A4 substrate

Classification:
  Anatomical Therapeutic Chemical (ATC) classification > N NERVOUS SYSTEM > N05 PSYCHOLEPTICS > N05A ANTIPSYCHOTICS > N05AX Other antipsychotics > N05AX14 Iloperidone
  USP drug classification > Antipsychotics > 2nd Generation/Atypical > Iloperidone
  Drug groups > Neuropsychiatric agent > DG01478  Dopamine antagonist > DG01474  Dopamine D2-receptor antagonist
  Drug groups > Neuropsychiatric agent > DG03005  Serotonin-dopamine antagonist (SDA)
  Drug groups > Neuropsychiatric agent > DG03200  Antipsychotic agent > DG03064  Atypical antipsychotic
  Drug groups > Metabolizing enzyme substrate > DG01644  CYP2D6 substrate
  Drug groups > Metabolizing enzyme substrate > DG01633  CYP3A/CYP3A4 substrate > DG02913  CYP3A4 substrate
  Target-based classification of drugs > G Protein-coupled receptors > Rhodopsin family > Dopamine > DRD2
  Target-based classification of drugs > G Protein-coupled receptors > Rhodopsin family > Serotonin > HTR2
  New drug approvals in the USA [br08319.html] > New molecular entities and new therapeutic biological products
  New drug approvals in the USA, Europe and Japan [br08328.html] > Approval dates by FDA, EMA and PMDA
  Drug metabolizing enzymes and transporters [br08309.html] > Drug metabolizing enzymes
  Pharmacogenomic biomarkers [br08341.html] > Polymorphisms and mutations affecting drug response

Comment:
  Risperidone derivative
  ATC code: N05AX14
  Product: D02666<US>

Cross-references:
  CAS: 133454-47-4
  PubChem: 17396835
  ChEBI: 65173
  LigandBox: D02666
  J-GLOBAL: J550.684K
